Reaction: glycine (MNXM29) + L-cysteine (MNXM738068) + L-arginine (MNXM739527) = Arginyl-Cystinyl-Glycine (MNXM744623) + 2 H2O (WATER)
Mass and charge balanced.
Compounds:
- glycine (MNXM29; chebi:57305), C2H5NO2, charge 0, SMILES [NH3+]CC(=O)[O-]
- L-cysteine (MNXM738068; chebi:35235), C3H7NO2S, charge 0, SMILES [NH3+][C@@H](CS)C(=O)[O-]
- L-arginine (MNXM739527; chebi:32682), C6H15N4O2, charge 1, SMILES NC(=[NH2+])NCCC[C@H]([NH3+])C(=O)[O-]
- Arginyl-Cystinyl-Glycine (MNXM744623; biggM:argcysgly), C11H23N6O4S, charge 1, SMILES NC(=[NH2+])NCCC[C@@H](N)C(=O)N[C@@H](CS)C(=O)NCC(=O)O
- H2O (WATER; mnx:WATER), H2O, charge 0, SMILES [H]O[H]

The same reaction in each source database:
- BiGG: L-Arginine + L-Cysteine + Glycine = 2 H2O H2O + Arginyl-Cystinyl-Glycine
- VMH: 2 Water + Arginyl-Cystinyl-Glycine => L-cysteine + Glycine + L-arginine

Names: Metabolism (Formation/Degradation) of ArgCysGly

Source identifiers: BiGG ARGCYSGLYr, VMH ARGCYSGLYr
MetaNetX MNXR154717
